A KEGG ortholog group

Functional classification
KEGG Orthology (KO) > Brite Hierarchies > Protein families: genetic information processing > Chromosome and associated proteins
Chromosome and associated proteins > Eukaryotic type > Nucleosome assembly factors > HMG (high mobility group) proteins

Name of this ortholog: high-mobility group nucleosome-binding domain-containing protein 2
KEGG ortholog K11300
Symbol: HMGN2

Genes in model organisms
Homo sapiens (human): HMGN2
Mus musculus (house mouse): Gm16510, Gm20379, Hmgn2, Gm5899, Gm6750
Rattus norvegicus (rat): Hmgn2l2, Hmgn2l3, 102549131, Hmgn2
Danio rerio (zebrafish): hmgn2

References
Musselman CA and Kutateladze TG. Methyl fingerprinting of the nucleosome reveals the molecular mechanism of high-mobility group nucleosomal-2 (HMGN2) association. Proc Natl Acad Sci U S A 108:12189-90 (2011) doi:10.1073/pnas.1109445108
Porkka K et al. A fragment of the HMGN2 protein homes to the nuclei of tumor cells and tumor endothelial cells in vivo. Proc Natl Acad Sci U S A 99:7444-9 (2002) doi:10.1073/pnas.062189599
